MNXR118297: reaction in the MetaNetX namespace

Reaction: quercetin 4'-O-beta-D-glucoside + D-glucose + H(+) = quercetin 3,4'-di-O-beta-D-glucoside + H2O
Mass and charge balanced.
Compounds:
- quercetin 4'-O-beta-D-glucoside (MNXM12838; chebi:187902), C21H19O12, charge -1, SMILES O=C1C(O)=C(C2=CC(O)=C(O[C@@H]3O[C@H](CO)[C@@H](O)[C@H](O)[C@H]3O)C=C2)OC2=C1C(O)=CC([O-])=C2
- D-glucose (MNXM1364061; chebi:4167), C6H12O6, charge 0, SMILES OC[C@H]1OC(O)[C@H](O)[C@@H](O)[C@@H]1O
- H(+) (MNXM1; mnx:PROTON), H, charge 1, SMILES [H+]
- quercetin 3,4'-di-O-beta-D-glucoside (MNXM1370966; chebi:131498), C27H30O17, charge 0, SMILES O=C1C(O[C@@H]2O[C@H](CO)[C@@H](O)[C@H](O)[C@H]2O)=C(C2=CC(O)=C(O[C@@H]3O[C@H](CO)[C@@H](O)[C@H](O)[C@H]3O)C=C2)OC2=CC(O)=CC(O)=C12
- H2O (WATER; mnx:WATER), H2O, charge 0, SMILES [H]O[H]
EC numbers: 3.2.1

The same reaction in each source database:
- MetaCyc RXN-13784: quercetin 3,4'-O-diglucoside + H2O => quercetin 4'-O-beta-D-glucoside + D-glucopyranose + H+
- ModelSEED rxn42448: H2O + quercetin 3,4'-O-diglucoside = D-Glucose + quercetin 4'-O-glucoside
